Automatic matches of the figure's words to Homo sapiens gene names (unchecked): CA2, GRIN1, GRIN2A, GRIN2D, GRIN2B, GRIN2C, GRIN3A, GRIN3B, DPYSL2

Caption: The massive influx of calcium in neurons leads to hyper-activation of deleterious signaling pathway, and thus excitotoxicity. Among the enzymes activated, calpain, a Ca2+ activated protease, cleaves CRMP2. TAT-CBD3 is proposed to prevent the increase in intracellular calcium concentration, preventing CRMP2 cleavage and enhancing NMDAR internalization and thus providing neuroprotection. Adapted from Brittain and colleagues [].
Paper: Dysregulation of CRMP2 post-translational modifications drive its pathological functions. Aubin Moutal, et al. Mol Neurobiol. ;56(10):6736-6755. PMC6728212, F4
Pathway figure: Overexcitation by glutamate induces an NMDAR-mediated increase in intracellular calcium
